Roxarsone
Rattus norvegicus, Comparative Toxicogenomics Database, MeSH D012406

Roxarsone results in increased expression of mRNA:
- Mtor, Rps6kb1 (PMID 35985552)

Interactions in context:
- Roxarsone results in increased expression of and results in increased phosphorylation of MTOR protein (PMID 35985552)
- Sirolimus inhibits the reaction [Roxarsone results in increased expression of and results in increased phosphorylation of MTOR protein] (PMID 35985552)
- Roxarsone results in increased expression of and results in increased phosphorylation of RPS6KB1 protein (PMID 35985552)
- Sirolimus inhibits the reaction [Roxarsone results in increased expression of and results in increased phosphorylation of RPS6KB1 protein] (PMID 35985552)
- Roxarsone results in increased expression of and results in increased secretion of VEGFA protein (PMID 24035937)

Effects on cell and tissue processes:
- 1-(6-((3-methoxyestra-1,3,5(10)-trien-17-yl)amino)hexyl)-1H-pyrrole-2,5-dione inhibits the reaction [Roxarsone results in increased angiogenesis], in Aorta, Endothelial Cells, Cells, Cultured (PMID 30028964)
- Roxarsone results in increased angiogenesis, in Aorta, Endothelial Cells, Cells, Cultured (PMID 30028964)
- Roxarsone results in increased blood vessel endothelial cell proliferation involved in sprouting angiogenesis, in Aorta (PMID 24035937)
- 1-(6-((3-methoxyestra-1,3,5(10)-trien-17-yl)amino)hexyl)-1H-pyrrole-2,5-dione inhibits the reaction [Roxarsone results in increased cell growth], in Aorta, Endothelial Cells, Cells, Cultured (PMID 30028964)
- Roxarsone results in increased cell growth, in Aorta, Endothelial Cells, Cells, Cultured (PMID 30028964)
- 1-(6-((3-methoxyestra-1,3,5(10)-trien-17-yl)amino)hexyl)-1H-pyrrole-2,5-dione inhibits the reaction [Roxarsone results in increased cell population proliferation], in Aorta, Endothelial Cells, Cells, Cultured (PMID 30028964)
- Roxarsone results in increased cell population proliferation, in Aorta, Endothelial Cells, Cells, Cultured (PMID 30028964)
- Roxarsone results in increased positive regulation of angiogenesis, in Thorax, Arteries, Endothelial Cells, Cells, Cultured (PMID 24035937)
- Roxarsone results in increased positive regulation of angiogenesis, in Endothelium, Vascular (PMID 35985552)
- Sirolimus inhibits the reaction [Roxarsone results in increased positive regulation of angiogenesis], in Endothelium, Vascular (PMID 35985552)
- Roxarsone affects positive regulation of cell population proliferation, in Thorax, Arteries, Endothelial Cells, Cells, Cultured (PMID 24035937)
- Roxarsone results in increased positive regulation of cell population proliferation, in Endothelium, Vascular (PMID 35985552)
- Sirolimus inhibits the reaction [Roxarsone results in increased positive regulation of cell population proliferation], in Endothelium, Vascular (PMID 35985552)
- Roxarsone affects positive regulation of vascular endothelial growth factor production, in Thorax, Arteries, Endothelial Cells, Cells, Cultured (PMID 24035937)
- 1-(6-((3-methoxyestra-1,3,5(10)-trien-17-yl)amino)hexyl)-1H-pyrrole-2,5-dione inhibits the reaction [Roxarsone results in increased wound healing, spreading of cells], in Aorta, Endothelial Cells, Cells, Cultured (PMID 30028964)
- Roxarsone results in increased wound healing, spreading of cells, in Aorta, Endothelial Cells, Cells, Cultured (PMID 30028964)
